Reaction class: C5x-C8y:O5x+*-*+C8y:C1x+C2y-C1x+C8y; C6a-C8y:O6a+*-*+C8y:C2c+O6a-C8y+O1a
KEGG reaction class RC01368 (atom-type changes at the reaction centre, the different atoms and the matched atoms)

## Substrate-product pairs
* 1,2-Dihydroxyfluorene / 2-Hydroxy-4-(2-oxo-1,3-dihydro-2H-inden-1-ylidene)but-2-enoic acid

## Reactions
* 1,2-Dihydroxyfluorene + Oxygen <=> 2-Hydroxy-4-(2-oxo-1,3-dihydro-2H-inden-1-ylidene)but-2-enoic acid (R05412)

## Pathways
* Polycyclic aromatic hydrocarbon degradation (rn00624)
* Microbial metabolism in diverse environments (rn01120)
